L-methionine biosynthesis via salvage pathway in Edwardsiella ictaluri (strain 93-146)

Class: Amino-acid biosynthesis

Sub-pathway: S-methyl-5-thio-alpha-D-ribose 1-phosphate from S-methyl-5'-thioadenosine (hydrolase route)
Step 1 of 2: 5'-methylthioadenosine/S-adenosylhomocysteine nucleosidase, gene mtnN (NT01EI_3101), UniProt C5BAP4, EC 3.2.2.9
  S-adenosyl-L-homocysteine + H2O = S-(5-deoxy-D-ribos-5-yl)-L-homocysteine + adenine [RHEA:17805]
  S-methyl-5'-thioadenosine + H2O = 5-(methylsulfanyl)-D-ribose + adenine [RHEA:13617]
  5'-deoxyadenosine + H2O => 5-deoxy-D-ribose + adenine [RHEA:29859]
  Evidence for the pathway: by sequence model
